CLASP1: pathway-derived functional interactions
Reactome functional interaction network. Organism: Homo sapiens.

- CLASP1 acts on [catalysis] RAB8A.
- CLASP1 is acted on by [activation] SEPTIN2.
- CLASP1 is acted on by [catalysis, same complex, shared input] PLK1.
- CLASP1 is acted on by [catalysis, same complex] CDK1.
- CLASP1 is acted on by [catalysis] CCNB1, CCNB2, ESPL1.
- CLASP1 is functionally linked, without direction, to [same complex, same reaction, shared input] CDC42, DIAPH2.
- CLASP1 is functionally linked, without direction, to [same complex, shared input] ABL1, ABL2, AHCTF1, AHI1, AJUBA, AURKB, B9D1, B9D2, BIRC5, BORA, BUB1, BUB1B, BUB3, C2CD3, CC2D2A, CDC20, CDCA5, CDCA8, CENPA, CENPC, CENPE, CENPF, CENPH, CENPI, CENPK, CENPL, CENPM, CENPN, CENPO, CENPP, CENPQ, CENPS, CENPT, CENPU, CEP164, CEP83, CEP89, CKAP5, CLASP2, CLIP1, DSN1, DYNC1H1, DYNC1I1, DYNC1I2, DYNC1LI1, DYNC1LI2, DYNLL1, DYNLL2, EML4, ERCC6L, FBF1, HMMR, INCENP, ITGB3BP, KIF18A, KIF2A, KIF2B, KIF2C, KNL1, KNTC1, MAD1L1, MAD2L1, MAPRE1, MARK4, MIS12, MKS1, MZT1, MZT2A, MZT2B, NDC80, NDE1, NDEL1, NEDD1, NME7, NPHP1, NPHP4, NSL1, NUDC, NUF2, NUMA1, NUP107, NUP133, NUP160, NUP37, NUP43, NUP85, NUP98, PAFAH1B1, PDS5A, PDS5B, PMF1, PPP1CC, RAB11A, RAB3IP, RAD21, RANBP2, RANGAP1, RCC2, ROBO1, RPGRIP1L, RPS27, SCLT1, SEC13, SEH1L, SGO1, SGO2, SKA1, SKA2, SLIT2, SMC1A, SMC3, SPC24, SPC25, SPDL1, STAG1, STAG2, TAOK1, TCTN1, TCTN2, TCTN3, TMEM216, TMEM67, TPX2, TTBK2, TUBG1, TUBG2, TUBGCP2, TUBGCP3, TUBGCP4, TUBGCP5, TUBGCP6, WAPL, XPO1, ZW10, ZWILCH, ZWINT.
- CLASP1 is functionally linked, without direction, to [same complex] ACTR1A, AKAP9, ALMS1, AURKA, CCP110, CDK5RAP2, CEP131, CEP135, CEP152, CEP162, CEP192, CEP250, CEP290, CEP41, CEP43, CEP57, CEP63, CEP70, CEP72, CEP76, CEP78, CEP97, CETN2, CNTRL, CPAP, CSNK1D, CSNK1E, DCTN1, DCTN2, DCTN3, HAUS1, HAUS2, HAUS3, HAUS4, HAUS5, HAUS6, HAUS7, HAUS8, HSP90AA1, IQCB1, KIF24, NEK2, NINL, ODF2, OFD1, PCM1, PCNT, PLK4, PPP2R1A, PRKACA, PRKAR2B, SDCCAG8, SFI1, SSNA1, TUBA1A, TUBA4A, TUBB, TUBB4A, TUBB4B, YWHAE, YWHAG.